Organism: Homo sapiens

Regulation collected from pathway and interaction resources:
RXRA (Retinoic acid receptor RXR-alpha) activates [this gene product] [HINT, HPRD, IntAct, KEGG, Lit-BM-17, SignaLink3, Wang; PMID 15722453, 20682316, 8621574, 12117567, 15604093, 9013544, 10890879, 18988627, 21071413, 23331499]
NCOA1 (Nuclear receptor coactivator 1) activates [this gene product] [HINT, IntAct, Lit-BM-17, Wang; PMID 20382159, 20682316, 25962847, 26238323, 27011007, 15604093]
PPARA (Peroxisome proliferator-activated receptor alpha) activates or inhibits [this gene product] [HINT, HPRD, IntAct, SPIKE, SignaLink3, Wang; PMID 15722453, 24713062, 8621574, 16189514, 14960721, 23331499]
RXRB (Retinoic acid receptor RXR-beta) activates [this gene product] [HINT, HPRD, HuRI, IntAct, Wang; PMID 12970175, 26871637, 33961781, 15604093, 25416956, 32296183]
RXRG (Retinoic acid receptor RXR-gamma) activates [this gene product] [HINT, HPRD, HuRI, IntAct, Wang; PMID 25910212, 15604093, 21516116, 25416956, 31515488, 32296183]
CSNK2A1 (Casein kinase II subunit alpha) inhibits [this gene product] [PhosphoSite, SIGNOR, iPTMnet; PMID 16904112, 18250151, 25825525]
NR0B2 (Nuclear receptor subfamily 0 group B member 2) activates [this gene product] [HPRD, Lit-BM-17, SPIKE, SignaLink3; PMID 12198243, 16189514, 23331499]
NRIP1 (Nuclear receptor-interacting protein 1) activates [this gene product] [HINT, HPRD, SPIKE, Wang; PMID 10022764, 15604093, 16189514]
PPARD (Peroxisome proliferator-activated receptor delta) activates [this gene product] [SignaLink3; PMID 15722453, 23331499]
PPARG (Peroxisome proliferator-activated receptor gamma) activates [this gene product] [SignaLink3, Wang; PMID 15722453, 23331499]
ASXL3 (Putative Polycomb group protein ASXL3) inhibits [this gene product] [SIGNOR; PMID 25450400]
Signalling regulators without a cited paper, each activates [this gene product]: CITED2, CREBBP, EP300, MED1, PPARGC1A, SRA1 [Wang]; LIPA [KEGG]
Signalling regulators without a cited paper, each acts on [this gene product]: DHCR7 [CellChatDB, CellPhoneDB]
Signalling regulators without a cited paper, each inhibits [this gene product]: JUN, RELA, SP1, STAT5A, STAT5B [Wang]
PPARG (Peroxisome proliferator-activated receptor gamma) induces transcription of [this gene product] [ARACNe-GTEx, ExTRI, FANTOM4, GOA, KEGG, NTNU.Curated, ReMap, RegNetwork, TRED, TRRUST, DoRothEA confidence A; PMID 11604492, 14703507, 16959872, 24751522]
CEBPA (CCAAT/enhancer-binding protein alpha) induces transcription of [this gene product] [ARACNe-GTEx, ExTRI, NTNU.Curated, PAZAR, DoRothEA confidence D; PMID 12054659, 23639777]
CREBZF (CREB/ATF bZIP transcription factor) induces transcription of [this gene product] [NTNU.Curated; PMID 24265317]
NR0B2 (Nuclear receptor subfamily 0 group B member 2) represses transcription of [this gene product] [ExTRI, SIGNOR; PMID 12198243]
NR3C1 (Glucocorticoid receptor) induces transcription of [this gene product] [ExTRI, NTNU.Curated; PMID 14680824]
RXRA (Retinoic acid receptor RXR-alpha) regulates transcription of [this gene product] [FANTOM4, KEGG, DoRothEA confidence A; PMID 11546778]
hsa-miR-613 targets the mRNA of [this gene product] [miRTarBase; PMID 21310851, 23496987, 24751522]
hsa-miR-206 targets the mRNA of [this gene product] [miRTarBase; PMID 24603323]
Small molecules without a cited paper, each acts on [this gene product]: 82146 [CancerDrugsDB]
Phosphorylation at Ser198 by CSNK2A1 [PhosphoSite, SIGNOR; PMID 18250151]
Binding partners, no direction known: ALOX15 [KEGG]; CPAP [KEGG]; EDF1 [HPRD, Lit-BM-17, SPIKE; PMID 12040021, 16189514]; HEATR6 [KEGG]; MDFI [HINT, HuRI; PMID 25910212]; NCOA6 [HINT, HPRD; PMID 12724417, 15604093]; NCOR1 [HINT, HPRD, IntAct, Lit-BM-17; PMID 12663743, 26120082, 33961781, 15604093]; RARA [HPRD, SPIKE; PMID 10022764, 16713569]; TGFB1 [KEGG]

Intercellular roles and location: intracellular, receptor
NetPath pathways: Fibroblast growth factor-1 (FGF1)
SignaLink pathways: Nuclear hormone receptor

Target: NR1H3
Identifier: Q13133
Protein name: Oxysterols receptor LXR-alpha